Curated chemical-gene interactions, Comparative Toxicogenomics Database
Organism: Homo sapiens

The compound results in decreased phosphorylation of protein:
- AKT1, MAPK1, MAPK3 (PMID 17874104)

The compound results in decreased activity of protein:
- FDPS (PMID 11160603)

The compound results in decreased prenylation of protein:
- RAP1A (PMID 17874104)

Compound: YM 529 (MeSH C087958)
